A KEGG ortholog group

## Reactions catalysed
  3',5'-Cyclic AMP + H2O <=> AMP (R00191)
  3',5'-Cyclic GMP + H2O <=> GMP (R01234)

## Pathways
  Purine metabolism (map00230)
  Metabolic pathways (map01100)
  cAMP signaling pathway (map04024)
  Morphine addiction (map05032)

## Diseases
  Autosomal dominant striatal degeneration (H01570)
  Infantile-onset limb and orofacial dyskinesia (H02388)

## Functional classification
  Enzymes > 3. Hydrolases > 3.1  Acting on ester bonds > 3.1.4  Phosphoric-diester hydrolases > 3.1.4.17  3',5'-cyclic-nucleotide phosphodiesterase
  Enzymes > 3. Hydrolases > 3.1  Acting on ester bonds > 3.1.4  Phosphoric-diester hydrolases > 3.1.4.35  3',5'-cyclic-GMP phosphodiesterase

Name of this ortholog: cAMP and cAMP-inhibited cGMP 3',5'-cyclic phosphodiesterase 10
KEGG ortholog K18438
Symbol: PDE10
EC: 3.1.4.17, 3.1.4.35

## Genes in model organisms
  Homo sapiens (human): PDE10A
  Mus musculus (house mouse): Pde10a
  Caenorhabditis elegans (nematode): pde-5
  Rattus norvegicus (rat): Pde10a
  Danio rerio (zebrafish): pde10a

## Cross-references
  GO: 0004114 0004118 0047555

## References
  Omori K and Kotera J. Overview of PDEs and their regulation. Circ Res 100:309-27 (2007) doi:10.1161/01.RES.0000256354.95791.f1
  Fujishige K et al. Cloning and characterization of a novel human phosphodiesterase that hydrolyzes both cAMP and cGMP (PDE10A). J Biol Chem 274:18438-45 (1999) doi:10.1074/jbc.274.26.18438
